Elf1 (MGI:MGI:107180)
Organism: Mus musculus
Type: Gene Ontology causal activity model

Annotated activities:
- Elf1 acts causally upstream of or within regulation of cytokine production [genetic interaction: PMID 14738763]
- Elf1 acts causally upstream of or within negative regulation of T cell receptor signaling pathway [genetic interaction: PMID 14738763]
Other statements:
- Elf1 (located in nucleus) [direct assay: PMID 19796622]